Pyrimidine metabolism in Nitrosomonas europaea
Subsystem of Canto-Encalada2022-FBA of simultaneous degradation of ammonia and pollutants (BioModels BIOMD0000001061), a genome-scale metabolic model of Nitrosomonas europaea. It holds 30 reactions and 22 genes.
The model assigns no subsystems; reactions are grouped by the KEGG pathway of their KEGG reaction, so a group may be only a fragment of its pathway.

1. Carbamoyl-phosphate synthase (glutamine-hydrolysing), EC 6.3.5.5
   Bicarbonate + 2 ATP + L-Glutamine + H2O => 2 ADP + Carbamoyl phosphate + L-Glutamate + 2 H+ + Phosphate  (cytosol)
   Genes: ALW85_RS08665 and ALW85_RS08670

2. Aspartate carbamoyltransferase, EC 2.1.3.2
   L-Aspartate + Carbamoyl phosphate => N-Carbamoyl-L-aspartate + H+ + Phosphate  (cytosol)
   Genes: ALW85_RS08685

3. Dihydroorotase, EC 3.5.2.3
   (S)-Dihydroorotate + H2O <=> N-Carbamoyl-L-aspartate + H+  (cytosol)
   Genes: ALW85_RS03805 and ALW85_RS08680

4. Cytidylate kinase (CMP), EC 2.7.4.14, 2.7.4.25
   ATP + CMP <=> ADP + CDP  (cytosol)
   Genes: ALW85_RS10210

5. Nucleoside-diphosphate kinase (ATP:CDP), EC 2.7.4.6
   ATP + CDP <=> ADP + CTP  (cytosol)
   Genes: ALW85_RS00760

6. Ribonucleoside triphosphate reductase  CTP, EC 1.17.4.2
   CTP + Reduced thioredoxin => DCTP + H2O + Oxidized thioredoxin  (cytosol)
   Genes: ALW85_RS05390

7. Nucleoside-diphosphate kinase (ATP:dCDP), EC 2.7.4.6
   ATP + DCDP <=> ADP + DCTP  (cytosol)
   Genes: ALW85_RS00760

8. Thioredoxin reductase (NADPH), EC 1.6.4.5, 1.8.1.9
   H+ + NADPH + Oxidized thioredoxin => NADP+ + Reduced thioredoxin  (cytosol)
   Genes: ALW85_RS10040

9. Ribonucleoside-diphosphate reductase (UDP), EC 1.17.4.1
   Reduced thioredoxin + UDP => DUDP + H2O + Oxidized thioredoxin  (cytosol)
   Genes: ALW85_RS12620 and ALW85_RS12625

10. Uridylate kinase (dUMP), EC 2.7.4.13, 2.7.4.4, 2.7.4.9
   ATP + DUMP <=> ADP + DUDP  (cytosol)
   Genes: ALW85_RS11385

11. Nucleoside-diphosphate kinase (ATP:dUDP), EC 2.7.4.6
   ATP + DUDP <=> ADP + DUTP  (cytosol)
   Genes: ALW85_RS00760

12. DUTP diphosphatase, EC 3.6.1.-, 3.6.1.23, 3.6.1.9
   H2O + DUTP => DUMP + H+ + Diphosphate  (cytosol)
   Genes: ALW85_RS07650

13. Thymidylate synthase, EC 2.1.1.45
   DUMP + 5,10-Methylenetetrahydrofolate => 7,8-Dihydrofolate + DTMP  (cytosol)
   Genes: ALW85_RS02995

14. DTMP kinase, EC 2.7.4.12, 2.7.4.13, 2.7.4.9
   ATP + DTMP <=> ADP + DTDP  (cytosol)
   Genes: ALW85_RS11385

15. Nucleoside-diphosphate kinase (ATP:dTDP), EC 2.7.4.6
   ATP + DTDP <=> ADP + DTTP  (cytosol)
   Genes: ALW85_RS00760

16. 5'-nucleotidase (dTMP), EC 3.1.3.35, 3.1.3.5, 3.1.3.89
   DTMP + H2O => Phosphate + Thymidine  (cytosol)
   Genes: ALW85_RS04970

17. 5'-nucleotidase (dUMP), EC 3.1.3.5, 3.1.3.89
   DUMP + H2O => Phosphate + Deoxyuridine  (cytosol)
   Genes: ALW85_RS04970

18. Ribonucleoside-diphosphate reductase (CDP), EC 1.17.4.1
   CDP + Reduced thioredoxin => DCDP + H2O + Oxidized thioredoxin  (cytosol)
   Genes: ALW85_RS12620 and ALW85_RS12625

19. Cytidylate kinase (dCMP), EC 2.7.4.13, 2.7.4.14, 2.7.4.25
   ATP + DCMP <=> ADP + DCDP  (cytosol)
   Genes: ALW85_RS07450

20. Nucleoside-triphosphatase (CTP), EC 3.6.1.15, 3.6.1.5
   CTP + H2O => CDP + H+ + Phosphate  (cytosol)
   Genes: ALW85_RS00440

21. Nucleoside-diphosphate kinase (ATP:UDP), EC 2.7.4.6
   ATP + UDP <=> ADP + UTP  (cytosol)
   Genes: ALW85_RS00760

22. CTP synthase  NH3, EC 6.3.4.2
   ATP + Ammonium + UTP => ADP + CTP + 2 H+ + Phosphate  (cytosol)
   Genes: ALW85_RS05440

23. CTP synthase (glutamine), EC 6.3.4.2
   ATP + L-Glutamine + H2O + UTP => ADP + CTP + L-Glutamate + 2 H+ + Phosphate  (cytosol)
   Genes: ALW85_RS05440

24. Nucleoside triphosphate pyrophosphorylase (utp), EC 3.6.1.8, 3.6.1.9
   H2O + UTP => H+ + Diphosphate + UMP  (cytosol)
   Genes: ALW85_RS01465

25. UMP kinase, EC 2.7.4.14, 2.7.4.22, 2.7.4.4
   ATP + UMP <=> ADP + UDP  (cytosol)
   Genes: ALW85_RS08930

26. 5'-nucleotidase (UMP), EC 3.1.3.5
   H2O + UMP => Phosphate + Uridine  (cytosol)
   Genes: ALW85_RS04970

27. Orotidine-5'-phosphate decarboxylase, EC 4.1.1.23
   H+ + Orotidine 5'-phosphate => CO2 + UMP  (cytosol)
   Genes: ALW85_RS10190

28. Orotate phosphoribosyltransferase, EC 2.4.2.10
   Orotidine 5'-phosphate + Diphosphate <=> Orotate + 5-Phospho-alpha-D-ribose 1-diphosphate  (cytosol)
   Genes: ALW85_RS09025

29. 5'-nucleotidase (dCMP), EC 3.1.3.5, 3.1.3.89
   DCMP + H2O => Phosphate + Deoxycytidine  (cytosol)
   Genes: ALW85_RS04970

30. 5'-nucleotidase (CMP), EC 3.1.3.5, 3.1.3.91
   CMP + H2O => Phosphate + Cytidine  (cytosol)
   Genes: ALW85_RS04970

Genes: ALW85_RS08685, ALW85_RS08665, ALW85_RS08670, ALW85_RS05440, ALW85_RS10210, ALW85_RS07450, ALW85_RS03805, ALW85_RS08680, ALW85_RS11385, ALW85_RS00760, ALW85_RS10190, ALW85_RS09025, ALW85_RS12620, ALW85_RS12625, ALW85_RS05390, ALW85_RS02995, ALW85_RS10040, ALW85_RS08930, ALW85_RS07650, ALW85_RS04970, ALW85_RS00440, ALW85_RS01465